MNXR121358: reaction in the MetaNetX namespace

Reaction: CDP-L-ribitol + Glc-AATGal-PP-undecaprenol = CMP + (Rib-ol)-P-Glc-AATGal-PP-undecaprenol + H(+)
Mass and charge balanced.
EC numbers: 2.7.8

The same reaction in each source database:
- MetaCyc RXN-18043: Glc-AATGal-PP-undecaprenol + CDP-ribitol => (Rib-ol)-P-Glc-AATGal-PP-undecaprenol + CMP + H+
- ModelSEED rxn43813: CDP-ribitol + Glc-AATGal-PP-undecaprenol = CMP + H+ + (Rib-ol)-P-Glc-AATGal-PP-undecaprenol
